# Levobunolol hydrochloride (JAN/USP)
KEGG drug D01025
Also called: Betagan (TN)

[Properties]
- Formula: C17H25NO3. HCl
- Exact mass: 327.1601
- Mol weight: 327.8462

[Efficacy]
- Antiglaucoma, alpha1/beta-Adrenergic receptor antagonist

[Diseases]
- Open-angle glaucoma

[Targets]
- ADRB
- ADRA1

[Pathways of the targets]
- Calcium signaling pathway (hsa04020)
- Neuroactive ligand-receptor interaction (hsa04080)

[Interactions]
- Drug interaction

[Class]
- Cardiovascular agent
- DG01466  Adrenergic receptor antagonist
- DG01464  beta-Adrenergic receptor antagonist (Beta blocker)
- Ophthalmic agent
- DG03201  Intraocular pressure lowering agent

[Classification]
- Anatomical Therapeutic Chemical (ATC) classification > S SENSORY ORGANS > S01 OPHTHALMOLOGICALS > S01E ANTIGLAUCOMA PREPARATIONS AND MIOTICS > S01ED Beta blocking agents > S01ED03 Levobunolol
- USP drug classification > Ophthalmic Agents > Intraocular Pressure Lowering Agents > Beta-adrenergic Blocking Agents, Ophthalmic > Levobunolol
- Therapeutic category of drugs in Japan > 1  Agents affecting nervous system and sensory organs > 13  Agents affecting sensory organs > 131  Ophthalmic agents > 1319  Others
- Drug groups > Cardiovascular agent > DG01466  Adrenergic receptor antagonist > DG01464  beta-Adrenergic receptor antagonist (Beta blocker) > DG01136  Levobunolol
- Drug groups > Ophthalmic agent > DG03201  Intraocular pressure lowering agent > DG01136  Levobunolol
- Drug classes > Ophthalmic agent > DG03201  Intraocular pressure lowering agent
- Target-based classification of drugs > G Protein-coupled receptors > Rhodopsin family > Adrenaline > ADRA1
- Target-based classification of drugs > G Protein-coupled receptors > Rhodopsin family > Adrenaline > ADRB
- New drug approvals in Japan [br08318.html] > Drugs with new active ingredients

[Comment]
- Propranolol derivative
- Therapeutic category: 1319
- ATC code: S01ED03
- Chemical structure group: DG01136
- Product (DG01136): D01025<JP/US>

[Cross-references]
- CAS: 27912-14-7
- PubChem: 7848088
- ChEBI: 6439
- LigandBox: D01025
- NIKKAJI: J243.812G
